Organism: Homo sapiens
Source: UniProt keyword, keyword

Members (681):
ABCA1, ABCA2, ABCA3, ABCA5, ABCA7, ABCB11, ABCB6, ABCC5, ABCG4, ABHD17A, ABHD17B, ABHD17C, ABHD6, ACAP1, ACAP2, ACKR1, ACKR2, ACKR3, ACKR4, ADAM30, ADRB1, ADRB2, AGER, AKAP5, AKT2, AMN, AMOTL2, ANK2, ANKFY1, ANKRD13A, ANKRD13B, ANKRD13D, ANKRD27, ANKRD50, ANXA1, AP1AR, AP1G2, AP4M1, AP5M1, AP5S1, APBB2, APOA5, APOE, APP, APPL1, APPL2, AQP4, ARAP1, ARC, ARF6
ARFGEF2, ARHGAP10, ARHGAP26, ARHGAP32, ARHGAP44, ARL8A, ARL8B, ARRDC3, ARRDC4, ASTN1, ASTN2, ATG16L1, ATG9A, ATP10B, ATP11A, ATP11B, ATP11C, ATP13A2, ATP13A3, ATP13A4, ATP6AP2, ATP6V0A2, ATP7A, ATP7B, ATP8A2, ATP9A, AVL9, BACE1, BACE2, BAIAP3, BECN1, BIN1, BIRC6, BLTP3A, BLTP3B, BOK, BSG, BST2, C1orf210, C9orf72, CACFD1, CCDC120, CCDC154, CCDC22, CCDC93, CD164, CD1A, CD1B, CD1C, CD1D
CD1E, CD274, CD300LG, CD63, CD68, CD74, CDH1, CDIP1, CDK2, CDKN1B, CFTR, CHMP1A, CHMP1B, CHMP2A, CHMP2B, CHMP3, CHMP4A, CHMP4B, CHMP4C, CHMP5, CHMP6, CLCN3, CLCN4, CLCN5, CLCN6, CLEC10A, CLEC16A, CLEC18A, CLEC18B, CLEC18C, CLN3, CLVS1, CLVS2, CMTM6, COMMD1, CORO1C, CPNE6, CPTP, CRHR1, CRYZL1, CTSE, CUBN, CXCR4, CYB561A3, CYTIP, DAGLA, DBNL, DCSTAMP, DENND10, DENND10P1
DENND2B, DENND6A, DENND6B, DIAPH2, DIO3, DNAJC13, DNM2, DOP1B, DTNBP1, DTX3L, DYNC1LI1, ECPAS, EEA1, EGFR, EHBP1, EHBP1L1, EHD1, EHD2, EHD3, EHD4, ELAPOR1, ENTR1, ENTREP1, EPHA4, EPHA8, EPHB1, EPS15, ERBB2, F8A3, FCGRT, FCMR, FERRY3, FFAR4, FGD2, FGD5, FGFR4, FIG4, FKBP15, FLOT1, FLOT2, FLT1, FOLR1, FURIN, FYCO1, FZD7, GALNTL5, GAPVD1, GATD1, GFRA1, GGA1
GGA2, GGA3, GIMAP5, GNPNAT1, GOLIM4, GOLPH3, GP2, GPC1, GPER1, GPNMB, GPR135, GPR61, GPR62, GPR65, GRAP2, GRB14, GRB2, GRIA1, GRIN2B, GRIPAP1, HAP1, HAS3, HGS, HLA-DMA, HLA-DMB, HLA-DOA, HLA-DOB, HLA-DPA1, HLA-DPB1, HLA-DQA1, HLA-DQA2, HLA-DQB1, HLA-DQB2, HLA-DRA, HLA-DRB1, HLA-DRB3, HLA-DRB4, HLA-DRB5, HLA-F, HLA-G, HMGB1, HPS6, HSD17B6, HTR4, HTT, HYAL3, IFITM2, IFITM3, IFNAR1, IGF2R
INPP4A, INPP5B, INPP5F, INSR, IRGM, ITCH, ITGB1, ITM2B, ITSN1, KCMF1, KCNH1, KCNK1, KCNK6, KCNQ1, KDR, KIAA0319, KIDINS220, KIF13A, KIF16B, KIFC1, KIR2DL4, LAMP1, LAMP2, LAMP3, LAMP5, LAMTOR1, LAMTOR2, LAMTOR3, LAPTM4B, LDLR, LDLRAD4, LEPROT, LITAF, LLGL1, LPAR1, LRAT, LRP2, LRPAP1, LRRK2, LZTR1, MAGEL2, MAGI2, MAPKAP1, MARCHF1, MARCHF2, MARCHF3, MARCHF8, MCOLN1, MCOLN2, MCOLN3
MCTP1, MFSD8, MGRN1, MIB2, MICAL1, MICALL1, MICALL2, MITD1, MMD, MMGT1, MON2, MR1, MRC1, MTM1, MTMR2, MTMR4, MVB12A, MVB12B, MYO1D, MYO6, NAPEPLD, NCDN, NCF4, NDFIP1, NDFIP2, NEDD4L, NEU3, NGF, NIPA1, NIPA2, NISCH, NOTCH1, NPC1, NSG1, NSG2, NTRK1, NTRK2, NUMB, OCIAD1, OCIAD2, OCRL, OPRM1, OPTN, OR51E2, OSBPL11, OSBPL1A, OSBPL6, OSBPL9, PACSIN2, PANK1
PARM1, PCSK9, PDCD6, PDLIM4, PHETA1, PHETA2, PI4K2A, PI4K2B, PIK3C3, PIK3R4, PIKFYVE, PIP4P1, PIP4P2, PKN1, PLA2G3, PLA2G4B, PLA2G4E, PLA2G5, PLD1, PLD3, PLD4, PLEKHB2, PLEKHF2, PLEKHM1, PLIN3, PLPP2, PMEL, PMEPA1, PML, PPP1R21, PRAF2, PRDX3, PRF1, PRKCI, PRKCZ, PSEN1, PTP4A1, PTP4A2, PTP4A3, PTPN23, PTPRN, RAB10, RAB11A, RAB11B, RAB11FIP1, RAB11FIP2, RAB11FIP3, RAB11FIP4, RAB11FIP5, RAB12
RAB13, RAB14, RAB17, RAB1A, RAB21, RAB22A, RAB23, RAB27A, RAB27B, RAB31, RAB35, RAB4A, RAB4B, RAB5A, RAB5B, RAB5C, RAB7A, RAB7B, RAB8A, RAB8B, RAB9A, RABEP1, RABEP2, RABEPK, RABGAP1L, RABGEF1, RAP1A, RAP2A, RAP2B, RAP2C, RAPGEF1, RAPGEF2, RASGEF1B, RASSF9, RBSN, RD3, RELCH, REP15, RET, RFFL, RFTN1, RHOB, RHOD, RHOV, RILP, RIN3, RMC1, RNF11, RNF112, RNF13
RNF144A, RNF167, RPS6KC1, RUBCN, RUFY1, RUSC1, S1PR1, SAMD9L, SBF2, SCAMP1, SCAMP2, SCAMP5, SCYL2, SERPINB1, SGK3, SH3GL1, SH3GL2, SH3GL3, SLA, SLC11A1, SLC11A2, SLC15A3, SLC15A4, SLC1A1, SLC26A7, SLC29A3, SLC30A10, SLC30A2, SLC30A3, SLC30A4, SLC31A1, SLC31A2, SLC35D3, SLC36A2, SLC38A9, SLC39A14, SLC39A4, SLC46A1, SLC46A2, SLC48A1, SLC5A7, SLC6A4, SLC9A3, SLC9A5, SLC9A6, SLC9A7, SLC9A8, SLC9A9, SLC9B2, SMIM22
SNF8, SNX1, SNX10, SNX11, SNX13, SNX14, SNX16, SNX17, SNX18, SNX19, SNX2, SNX20, SNX21, SNX25, SNX27, SNX3, SNX30, SNX4, SNX5, SNX6, SNX7, SNX8, SORCS2, SORL1, SORT1, SPAAR, SPAST, SPG21, SPHK1, SPNS2, SPPL2A, SPPL2B, SQSTM1, STAM, STAM2, STAMBP, STARD3, STARD3NL, STEAP1, STEAP2, STEAP3, STEAP4, STMN2, STOML1, STX12, STX6, STX7, SUN2, SYNDIG1, SYT11
SYT5, TAB2, TASL, TBC1D12, TBC1D17, TBC1D2B, TBC1D5, TBCK, TGFBRAP1, THSD1, TICAM2, TLR3, TLR4, TLR7, TLR8, TLR9, TM9SF2, TM9SF4, TMBIM1, TMEM106B, TMEM108, TMEM150B, TMEM163, TMEM175, TMEM184A, TMEM192, TMEM230, TMEM25, TMEM45B, TMEM59, TMEM63A, TMEM63B, TMEM9, TMEM9B, TMUB1, TNFAIP1, TNIK, TNK2, TOLLIP, TOM1, TOM1L1, TPCN1, TPCN2, TRAF3, TRAK1, TRAK2, TRIM27, TRIM3, TSG101, TSPAN15
UBAP1, UBE2A, UBE2D3, UBXN6, UNC13D, UNC93B1, USP10, USP6, USP8, UVRAG, VAC14, VAMP3, VAMP7, VAMP8, VIPAS39, VMA22, VOPP1, VPS11, VPS13A, VPS13B, VPS13C, VPS16, VPS18, VPS25, VPS26A, VPS26B, VPS26C, VPS28, VPS29, VPS33A, VPS33B, VPS35, VPS35L, VPS36, VPS37A, VPS37B, VPS37C, VPS37D, VPS39, VPS41, VPS45, VPS4A, VPS4B, VPS50, VPS51, VPS52, VPS53, VPS8, VTA1, VTI1B
WASH2P, WASH3P, WASH4P, WASH6P, WASHC1, WASHC2A, WASHC2C, WASHC3, WASHC4, WASHC5, WDFY1, WDFY2, WDFY4, WDR44, WDR48, WDR81, WDR91, WIPI1, WLS, YIPF1, YIPF2, ZDHHC1, ZDHHC2, ZFYVE16, ZFYVE21, ZFYVE27, ZFYVE28, ZFYVE9, ZMPSTE24, ZNRF1, ZNRF2

Category: Endosome